F7 (coagulation factor VII (serum prothrombin conversion accelerator))
Signalling relations curated in SPIKE. Organism: Homo sapiens.

Member of: TF:F7 (complex)
Upstream: HNF4A regulates (effect not stated) F7 by transcription regulation [Arbini 1997, PMID 8978290]
Interacts with: IKBKG (Y2H) [PMID 14743216, 17145710]; F3 (Y2H) [PMID 17145710]